Reaction: 6 NADH (MNXM10) + 7 acetyl-CoA (MNXM1104266) + NADP(+) (MNXM5) + 6 H2O2 (MNXM732620) = 6 CoA (MNXM727276) + 6 O2 (MNXM735438) + NADPH (MNXM738702) + tetradecenoyl-CoA (MNXM83848) + 6 NAD(+) (MNXM8) + 6 H2O (WATER)
Not balanced or not checked.
Compounds:
- NADH (MNXM10; chebi:57945), C21H27N7O14P2, charge -2, SMILES NC(=O)C1=CN([C@@H]2O[C@H](COP(=O)([O-])OP(=O)([O-])OC[C@H]3O[C@@H](N4C=NC5=C4N=CN=C5N)[C@H](O)[C@@H]3O)[C@@H](O)[C@H]2O)C=CC1
- acetyl-CoA (MNXM1104266; chebi:57288), C23H34N7O17P3S, charge -4, SMILES CC(=O)SCCNC(=O)CCNC(=O)[C@H](O)C(C)(C)COP(=O)([O-])OP(=O)([O-])OC[C@H]1O[C@@H](N2C=NC3=C2N=CN=C3N)[C@H](O)[C@@H]1OP(=O)([O-])[O-]
- NADP(+) (MNXM5; chebi:58349), C21H25N7O17P3, charge -3, SMILES NC(=O)C1=CC=C[N+]([C@@H]2O[C@H](COP(=O)([O-])OP(=O)([O-])OC[C@H]3O[C@@H](N4C=NC5=C4N=CN=C5N)[C@H](OP(=O)([O-])[O-])[C@@H]3O)[C@@H](O)[C@H]2O)=C1
- H2O2 (MNXM732620; chebi:16240), H2O2, charge 0, SMILES [H]OO[H]
- CoA (MNXM727276; chebi:57287), C21H32N7O16P3S, charge -4, SMILES CC(C)(COP(=O)([O-])OP(=O)([O-])OC[C@H]1O[C@@H](N2C=NC3=C2N=CN=C3N)[C@H](O)[C@@H]1OP(=O)([O-])[O-])[C@@H](O)C(=O)NCCC(=O)NCCS
- O2 (MNXM735438; chebi:15379), O2, charge 0, SMILES O=O
- NADPH (MNXM738702; chebi:57783), C21H26N7O17P3, charge -4, SMILES NC(=O)C1=CN([C@@H]2O[C@H](COP(=O)([O-])OP(=O)([O-])OC[C@H]3O[C@@H](N4C=NC5=C4N=CN=C5N)[C@H](OP(=O)([O-])[O-])[C@@H]3O)[C@@H](O)[C@H]2O)C=CC1
- tetradecenoyl-CoA (MNXM83848; chebi:26900)
- NAD(+) (MNXM8; chebi:57540), C21H26N7O14P2, charge -1, SMILES NC(=O)C1=CC=C[N+]([C@@H]2O[C@H](COP(=O)([O-])OP(=O)([O-])OC[C@H]3O[C@@H](N4C=NC5=C4N=CN=C5N)[C@H](O)[C@@H]3O)[C@@H](O)[C@H]2O)=C1
- H2O (WATER; mnx:WATER), H2O, charge 0, SMILES [H]O[H]

The same reaction in each source database:
- ModelSEED: 6 H2O + 6 NAD + NADPH + 6 O2 + 6 CoA + Tetradecenoyl-CoA = 6 NADH + NADP + 7 Acetyl-CoA + 6 H2O2 + 6 H+

Names: fatty acid oxidation; FAO141p_even; fatty acid oxidation (double bonds on even num. carbon)

Source identifiers: ModelSEED rxn09472
MetaNetX MNXR136052
